One subsystem of Imam2011_RhodobacterSphaeroides_MetabolicNetwork (BioModels MODEL1106220000), a genome-scale metabolic model of Cereibacter sphaeroides: 26 reactions and 27 genes.

1. homoserine dehydrogenase
   L-Homoserine + NADP ⇌ L-Aspartate4-semialdehyde + NADPH + H  (cytosol)
   Genes: RSP_0403

2. threonine synthase
   O-Phospho-4-hydroxy-L-threonine + H2O → 4-Hydroxy-L-threonine + Orthophosphate  (cytosol)
   Genes: RSP_1831

3. phosphoserine phosphatase
   O-Phospho-L-serine + H2O → L-Serine + Orthophosphate  (cytosol)
   Genes: RSP_1350

4. serine hydroxymethyltransferase
   5,10-Methylenetetrahydrofolate + Glycine + H2O ⇌ Tetrahydrofolate + L-Serine  (cytosol)
   Genes: RSP_0823

5. serine-pyruvate aminotransferase/aspartate aminotransferase
   L-Serine + Glyoxylate ⇌ Hydroxypyruvate + Glycine  (cytosol)
   Genes: RSP_0245

6. glycine dehydrogenase
   Glycine + Lipoylprotein ⇌ S-Aminomethyldihydrolipoylprotein + CO2  (cytosol)
   Genes: RSP_2195

7. glycine cleavage system aminomethyltransferase T
   S-Aminomethyldihydrolipoylprotein + Tetrahydrofolate + H → Dihydrolipoylprotein + 5,10-Methylenetetrahydrofolate + NH3  (cytosol)
   Genes: RSP_2193

8. putative sarcosine oxidase
   5,10-Methylenetetrahydrofolate + 3-Methyl-2-oxobutanoicacid + H2O → Tetrahydrofolate + 2-Dehydropantoate  (cytosol)
   Genes: (RSP_2689 and RSP_2688 and RSP_2690 and RSP_2686) or (RSP_2689 and RSP_2688 and RSP_2690 and RSP_0638)

9. glycine cleavage system aminomethyltransferase T
   Glycine + Tetrahydrofolate + NAD → 5,10-Methylenetetrahydrofolate + NH3 + CO2 + NADH  (cytosol)
   Genes: RSP_2193

10. 2-amino-3-ketobutyrate coenzyme A ligase
   Acetyl-CoA + Glycine ⇌ CoA + L-2-Amino-3-oxobutanoicacid  (cytosol)
   Genes: RSP_2376

11. L-threonine 3-dehydrogenase
   L-Threonine + NAD ⇌ L-2-Amino-3-oxobutanoicacid + NADH + H  (cytosol)
   Genes: RSP_2377

12. RXN0408
   L-2-Amino-3-oxobutanoicacid + H → Aminoacetone + CO2  (cytosol)
   Genes: none (spontaneous)

13. (R)-1-Aminopropan-2-ol:NAD+ oxidoreductase
   (R)-1-Aminopropan-2-ol + NAD ⇌ Aminoacetone + NADH  (cytosol)
   Genes: ?

14. L-serine ammonia-lyase
   L-Serine → Pyruvate + NH3  (cytosol)
   Genes: RSP_0361 or RSP_2252

15. phosphoserine aminotransferase
   O-Phospho-L-serine + 2-Oxoglutarate ⇌ 3-Phosphonooxypyruvate + L-Glutamate  (cytosol)
   Genes: RSP_1351

16. phosphoserine aminotransferase
   O-Phospho-4-hydroxy-L-threonine + 2-Oxoglutarate ⇌ 2-Oxo-3-hydroxy-4-phosphobutanoate + L-Glutamate  (cytosol)
   Genes: RSP_1351

17. D-isomer specific 2-hydroxyacid dehydrogenase, NAD binding subunit
   3-Phospho-D-glycerate + NAD ⇌ 3-Phosphonooxypyruvate + NADH + H  (cytosol)
   Genes: RSP_3407 or RSP_3447 or RSP_1352

18. glycine cleavage system aminomethyltransferase T
   5-Formyltetrahydrofolate + H ⇌ 5,10-Methenyltetrahydrofolate + H2O  (cytosol)
   Genes: RSP_2193

19. choline dehydrogenase
   Choline + FAD ⇌ Betainealdehyde + FADH2  (cytosol)
   Genes: RSP_2184

20. betaine aldehyde dehydrogenase
   Betainealdehyde + NAD + H2O ⇌ Betaine + NADH + 2 H  (cytosol)
   Genes: RSP_2183

21. dimethylglycine dehydrogenase
   N,N-Dimethylglycine + FAD + H2O ⇌ Sarcosine + Formaldehyde + FADH2  (cytosol)
   Genes: RSP_3566

22. putative sarcosine oxidase
   Sarcosine + H2O + Oxygen → Glycine + Formaldehyde + H2O2  (cytosol)
   Genes: (RSP_2689 and RSP_2688 and RSP_2690 and RSP_2686) or (RSP_2689 and RSP_2688 and RSP_2690 and RSP_0638)

23. RXN1273
   ATP + L-Homoserine ⇌ ADP + O-Phospho-L-homoserine + H  (cytosol)
   Genes: RSP_0311

24. threonine synthase
   O-Phospho-L-homoserine + H2O → L-Threonine + Orthophosphate  (cytosol)
   Genes: RSP_1831

25. L-threonine ammonia-lyase
   L-Threonine → 2-Oxobutanoate + NH3  (cytosol)
   Genes: RSP_2252

26. L-threonine aldolase
   L-Threonine → Glycine + Acetaldehyde  (cytosol)
   Genes: RSP_1448 or RSP_2302

Genes: RSP_0403, RSP_2252, RSP_2195, RSP_1831, RSP_1448, RSP_2302, RSP_0823, RSP_0245, RSP_1350, RSP_1351, RSP_3407, RSP_3447, RSP_1352, RSP_2376, RSP_2377, RSP_2193, RSP_2184, RSP_2183, RSP_3566, RSP_2689, RSP_2688, RSP_2690, RSP_2686, RSP_0638, RSP_0361, ?, RSP_0311

Subsystem: Glycine, serine and threonine metabolism